Source: MetaCyc pathway diagram

Processes:
1. purine + A + H2O => A(H2) + 8-hydroxypurine
   catalysed by: xanthine dehydrogenase
2. H2O + 8-hydroxypurine => 6,8-dihydroxypurine
   catalysed by: xanthine dehydrogenase
3. hypoxanthine + H2O => 6,8-dihydroxypurine
   catalysed by: xanthine dehydrogenase
4. H2O + 6,8-dihydroxypurine + 2 NAD+ => urate + 2 NADH + 2 H+
   catalysed by: xanthine dehydrogenase
5. H+ + NADH + urate <=> H2O + NAD+ + xanthine
   catalysed by: putative xanthine dehydrogenase (XdhC, XdhB, XdhA); XDH; At4G34890 (inhibited by allopurinol, potassium cyanide, p-hydroxymercuribenzoate); xanthine dehydrogenase; xanthine oxidase; xanthine dehydrogenase (xanthine dehydrogenase β subunit, xanthine dehydrogenase γ subunit, xanthine dehydrogenase α subunit) (needs or is activated by FAD, MoO2-molybdopterin cofactor, an iron-sulfur cluster, Se0) (inhibited by hydrogen cyanide); XD; xanthine oxidoreductase
6. guanine + H2O + H+ => ammonium + xanthine
   catalysed by: guanine deaminase; guanine deaminase (inhibited by Zn2+); guanine deaminase (needs or is activated by Mn2+ [cytoplasm], Zn2+ [cytoplasm]) (inhibited by 5-amino-4-imidazolecarboxyamide [cytoplasm], p-hydroxymercuribenzoate [cytoplasm]); GuaD (needs or is activated by Zn2+) (inhibited by o-phenanthroline); guanine deaminase (inhibited by guanosine, allopurinol, lumazine, fluoride, adenosine, adenine, p-chloromercuribenzoate)
7. xanthine + H2O => 5-ureidoimidazole-4-carboxylate + H+
   catalysed by: xanthine amidohydrolase
8. 2 H+ + H2O + 5-ureidoimidazole-4-carboxylate => ammonium + CO2 + 5-aminoimidazole-4-carboxylate
   catalysed by: 4-ureido-5-imidazolecarboxylate amidohydrolase (needs or is activated by Fe2+, Mn2+)
9. 5-aminoimidazole-4-carboxylate => 4-aminoimidazole + CO2
   catalysed by: 4-aminoimidazolecarboxylate decarboxylase
10. H+ + H2O + 4-aminoimidazole => 3,5-dihydro-4H-imidazol-4-one + ammonium
   catalysed by: 4-aminoimidazole deaminase (needs or is activated by Fe2+)
11. 3,5-dihydro-4H-imidazol-4-one + H2O => N-formimino-glycine
   catalysed by: 4-imidazolonase
12. a 5-formiminotetrahydrofolate + 2 H+ <=> ammonium + a 5,10-methenyltetrahydrofolate
   catalysed by: formimidoyltetrahydrofolate cyclodeaminase / glutamate formimidoyltransferase; formimidoyltetrahydrofolate cyclodeaminase (inhibited by a tetrahydrofolate, Zn2+)
13. ser + a tetrahydrofolate <=> H2O + a 5,10-methylenetetrahydrofolate + gly
   catalysed by: SHMT; GlyA; serine hydroxymethyltransferase 1; serine hydroxymethyltransferase (needs or is activated by PLP) (inhibited by pyridoxamine 5'-phosphate); serine hydroxymethyltransferase, mitochondrial; serine hydroxymethyltransferase, cytosolic; GlyA (needs or is activated by PLP) (inhibited by 5,5'-dithio-bis-2-nitrobenzoate, methylmethanethiosulfonate, chloride, D-ala); serine hydroxymethyltransferase [mitochondrion]; serine hydroxymethyltransferase (needs or is activated by a tetrahydrofolate) (inhibited by Ca2+, Na+, K+, PLP, glyoxylate)
14. NADP+ + a 5,10-methylenetetrahydrofolate <=> NADPH + a 5,10-methenyltetrahydrofolate
   catalysed by: FolD; 5,10-methylenetetrahydrofolate dehydrogenase [multifunctional]; methylenetetrahydrofolate dehydrogenase (inhibited by ATP); FolD (inhibited by NAD+); C1-THF synthase; FolD (inhibited by IMP, ATP, tris, GTP, 10-formyl-tetrahydrofolate mono-L-glutamate, 2-mercaptoethanol); MtdA
15. H2O + a 5,10-methenyltetrahydrofolate <=> a 10-formyltetrahydrofolate + H+
   catalysed by: FolD; 5,10-methylenetetrahydrofolate dehydrogenase [multifunctional] (inhibited by 7,8-dihydrofolate monoglutamate); FchA; methenyltetrahydrofolate cyclohydrolase; C1-THF synthase; 5,10-methylenetetrahydrofolate dehydrogenase [multifunctional]; FolD (inhibited by 10-formyl-tetrahydrofolate mono-L-glutamate)
16. a 10-formyltetrahydrofolate + H2O => formate + a tetrahydrofolate + H+
   catalysed by: 10-formyltetrahydrofolate dehydrogenase 2; PurU (needs or is activated by met) (inhibited by gly); 10-formyltetrahydrofolate dehydrogenase 1
17. N-formimino-glycine + a tetrahydrofolate <=> gly + a 5-formiminotetrahydrofolate
   catalysed by: glycine formimidoyltransferase (inhibited by 2-hydroxy-2-deaminotetrahydrofolate, Zn2+, Fe2+, Mn2+, Cu2+)
18. formate + NAD+ <=> NADH + CO2
   catalysed by: NAD-dependent formate dehydrogenase (NAD-dependent formate dehydrogenase β subunit, NAD-dependent formate dehydrogenase α subunit); NAD-dependent formate dehydrogenase (needs or is activated by FMN) (inhibited by hydrogen cyanide, azide, p-hydroxymercuribenzoate, NADH, nitrate); NAD-dependent formate dehydrogenase (needs or is activated by W+6, Se0) (inhibited by O2, EDTA, hydrogen cyanide, hν); NAD-dependent formate dehydrogenase (NAD-dependent formate dehydrogenase α subunit, NAD-dependent formate dehydrogenase β subunit) (needs or is activated by FMN, an iron-sulfur cluster, W+6) (inhibited by azide); Fdh (inhibited by Hg2+, N-ethylmaleimide, hydrogen cyanide, Ag+, 5,5'-dithio-bis-2-nitrobenzoate, azide); NAD-dependent formate dehydrogenase (NAD-linked formate dehydrogenase β subunit, NAD-linked formate dehydrogenase δ subunit, NAD-linked formate dehydrogenase γ subunit, NAD-linked formate dehydrogenase α subunit) (needs or is activated by an iron-sulfur cluster, a flavin, Mo2+) (inhibited by nitrite, azide, NADP+, chloride, cyanate); formate dehydrogenase 1 (MMP1297, MMP1298); AT5G14780; formate dehydrogenase
19. ser => 2-aminoprop-2-enoate + H2O
20. 2-aminoprop-2-enoate => 2-iminopropanoate
21. H2O + 2-iminopropanoate => pyruvate + ammonium
   catalysed by: RidA
22. 2 an oxidized ferredoxin [iron-sulfur] cluster + coenzyme A + pyruvate <=> acetyl-CoA + CO2 + H+ + 2 a reduced ferredoxin [iron-sulfur] cluster
   catalysed by: pyruvate-ferredoxin oxidoreductase; pyruvate:ferredoxin oxidoreductase (α subunit, β subunit) (needs or is activated by a [4Fe-4S] iron-sulfur cluster, thiamine diphosphate) (inhibited by coenzyme A); PfoA (needs or is activated by a [4Fe-4S] iron-sulfur cluster, thiamine diphosphate) (inhibited by acetyl-CoA); pyruvate synthase (PorB, PorA, PorC, PorD); pyruvate decarboxylase / pyruvate ferredoxin oxidoreductase (PorG, PorB, PorA, PorD); Cre11.g473950.t1.1; PfoA (needs or is activated by thiamine diphosphate) (inhibited by coenzyme A); pyruvate:ferredoxin oxidoreductase (PorA, PorC, PorB, PorD) (needs or is activated by a [2Fe-2S] iron-sulfur cluster, thiamine diphosphate, a [4Fe-4S] iron-sulfur cluster) (inhibited by nitrite); pyruvate synthase (PorB, PorC, PorA, PorD); pyruvate synthase; pyruvate:ferredoxin oxidoreductase (PorD, PorG, PorB, PorE, PorA); pyruvate:ferredoxin oxidoreductase; OFOR (2-oxoacid:ferredoxin oxidoreductase β subunit, 2-oxoacid:ferredoxin oxidoreductase α subunit)
23. phosphate + acetyl-CoA <=> acetyl phosphate + coenzyme A
   catalysed by: Pta (needs or is activated by ammonium chloride, Mg2+) (inhibited by ammonium sulfate); Pta; Pta [plasma membrane] (needs or is activated by K+ [plasma membrane]) (inhibited by arsenate [plasma membrane], Na+ [plasma membrane], sulfate [plasma membrane], phosphate [plasma membrane]); Pta (needs or is activated by pyruvate, phosphoenolpyruvate) (inhibited by NADH, NADPH, phosphoenolpyruvate, ADP, ATP, pyruvate); phosphotransacetylase; phosphate acetyltransferase; Pta (needs or is activated by K+, ammonium) (inhibited by Na+); Cre09.g396650.t1.1 [chloroplast]; PduL; EutD (needs or is activated by pyruvate)
24. acetyl phosphate + ADP <=> acetate + ATP
   catalysed by: Ack (needs or is activated by Mg2+) (inhibited by diethylpyrocarbonate, phenylglyoxal); AckA; acetate kinase; 129982 [chloroplast]; PurT; EutP; EutQ; AckA (needs or is activated by Mn2+) (inhibited by Hg2+, p-hydroxymercuribenzoate); acetate kinase (needs or is activated by Mg2+); AckA (needs or is activated by Mg2+) (inhibited by p-chloromercuribenzoate)

The pathway described above is: purine nucleobases degradation II (anaerobic)

Identifier: PWY-5497
